ATP-dependent NAD(P)H-hydrate dehydratase
Rhea reaction RHEA:32231

Enzyme classification: EC 4.2.1.93, ATP-dependent NAD(P)H-hydrate dehydratase
Equation: (6S)-NADPHX + ATP = ADP + phosphate + NADPH + H(+)
Left side:
- (6S)-NADPHX [(S)-NADPHX(4−)]: CHEBI:64076; formula C21H28N7O18P3, charge -4; SMILES NC(=O)C1=CN([C@@H]2O[C@H](COP(=O)([O-])OP(=O)([O-])OC[C@H]3O[C@@H](n4cnc5c(N)ncnc54)[C@H](OP(=O)([O-])[O-])[C@@H]3O)[C@@H](O)[C@H]2O)[C@@H](O)CC1
- ATP [ATP(4−)]: CHEBI:30616; formula C10H12N5O13P3, charge -4; SMILES Nc1ncnc2c1ncn2[C@@H]1O[C@H](COP(=O)([O-])OP(=O)([O-])OP(=O)([O-])[O-])[C@@H](O)[C@H]1O
Right side:
- ADP [ADP(3−)]: CHEBI:456216; formula C10H12N5O10P2, charge -3; SMILES Nc1ncnc2c1ncn2[C@@H]1O[C@H](COP(=O)([O-])OP(=O)([O-])[O-])[C@@H](O)[C@H]1O
- phosphate [hydrogenphosphate]: CHEBI:43474; formula HO4P, charge -2; SMILES O=P([O-])([O-])O
- NADPH [NADPH(4−)]: CHEBI:57783; formula C21H26N7O17P3, charge -4; SMILES NC(=O)C1=CN([C@@H]2O[C@H](COP(=O)([O-])OP(=O)([O-])OC[C@H]3O[C@@H](n4cnc5c(N)ncnc54)[C@H](OP(=O)([O-])[O-])[C@@H]3O)[C@@H](O)[C@H]2O)C=CC1
- H(+) [hydron]: CHEBI:15378; formula H, charge 1; SMILES [H+]
Reaction SMILES (left to right): NC(=O)C1=CN([C@@H]2O[C@H](COP(=O)([O-])OP(=O)([O-])OC[C@H]3O[C@@H](N4C=NC5=C4N=CN=C5N)[C@H](OP(=O)([O-])[O-])[C@@H]3O)[C@@H](O)[C@H]2O)[C@@H](O)CC1.NC1=NC=NC2=C1N=CN2[C@@H]1O[C@H](COP(=O)([O-])OP(=O)([O-])OP(=O)([O-])[O-])[C@@H](O)[C@H]1O>>NC1=NC=NC2=C1N=CN2[C@@H]1O[C@H](COP(=O)([O-])OP(=O)([O-])[O-])[C@@H](O)[C@H]1O.O=P([O-])([O-])O.NC(=O)C1=CN([C@@H]2O[C@H](COP(=O)([O-])OP(=O)([O-])OC[C@H]3O[C@@H](N4C=NC5=C4N=CN=C5N)[C@H](OP(=O)([O-])[O-])[C@@H]3O)[C@@H](O)[C@H]2O)C=CC1.[H+]
Status: approved, chemically balanced.
Gene Ontology function: GO:0047453 ATP-dependent NAD(P)H-hydrate dehydratase activity
Cross-references: MetaCyc RXN-13139; KEGG R10288

Enzymes curated in Swiss-Prot (42 proteins, 41 organisms):
- Homo sapiens (Human): NAXD, ATP-dependent (S)-NAD(P)H-hydrate dehydratase (Q8IW45; experimental; PMID:30576410)
- Mus musculus (Mouse): Naxd, ATP-dependent (S)-NAD(P)H-hydrate dehydratase (Q9CZ42; experimental; PMID:21994945)
- Aedes aegypti (Yellowfever mosquito) (Culex aegypti): AAEL000673, ATP-dependent (S)-NAD(P)H-hydrate dehydratase (Q17NP0)
- Ajellomyces capsulatus (strain G186AR / H82 / ATCC MYA-2454 / RMSCC 2432) (Darling's disease fungus) (Histoplasma capsulatum): HCBG_01775, ATP-dependent (S)-NAD(P)H-hydrate dehydratase (C0NFV9)
- Anopheles darlingi (Mosquito): AND_008360, ATP-dependent (S)-NAD(P)H-hydrate dehydratase (E3XDZ8)
- Arabidopsis thaliana (Mouse-ear cress): At5g19150, ATP-dependent (S)-NAD(P)H-hydrate dehydratase (Q94AF2)
- Aspergillus fumigatus (strain ATCC MYA-4609 / CBS 101355 / FGSC A1100 / Af293) (Neosartorya fumigata): AFUA_2G10120, ATP-dependent (S)-NAD(P)H-hydrate dehydratase (Q4X1F8)
- Aspergillus nidulans (strain FGSC A4 / ATCC 38163 / CBS 112.46 / NRRL 194 / M139) (Emericella nidulans): AN5994, ATP-dependent (S)-NAD(P)H-hydrate dehydratase (Q5B0D6)
- Batrachochytrium dendrobatidis (strain JAM81 / FGSC 10211) (Frog chytrid fungus): BATDEDRAFT_10166, ATP-dependent (S)-NAD(P)H-hydrate dehydratase (F4NZ38)
- Bos taurus (Bovine): NAXD, ATP-dependent (S)-NAD(P)H-hydrate dehydratase (E1BNQ4; by similarity)
- Caenorhabditis briggsae: CBG06820, ATP-dependent (S)-NAD(P)H-hydrate dehydratase (A8X354)
- Caenorhabditis elegans: R107.2, ATP-dependent (S)-NAD(P)H-hydrate dehydratase (P32740)
- Candida albicans (strain SC5314 / ATCC MYA-2876) (Yeast): CAALFM_C602030CA, ATP-dependent (S)-NAD(P)H-hydrate dehydratase (Q59M69)
- Candida albicans (strain WO-1) (Yeast): CAWG_05164, ATP-dependent (S)-NAD(P)H-hydrate dehydratase (C4YSU5)
- Canis lupus familiaris (Dog) (Canis familiaris): NAXD, ATP-dependent (S)-NAD(P)H-hydrate dehydratase (E2QUI9; by similarity)
- Ciona intestinalis (Transparent sea squirt) (Ascidia intestinalis): Cin.36927, ATP-dependent (S)-NAD(P)H-hydrate dehydratase (F6RCC2)
- Coprinopsis cinerea (strain Okayama-7 / 130 / ATCC MYA-4618 / FGSC 9003) (Inky cap fungus) (Hormographiella aspergillata): CC1G_00865, ATP-dependent (S)-NAD(P)H-hydrate dehydratase (A8N8Z0)
- Cryptococcus deneoformans (strain JEC21 / ATCC MYA-565) (Cryptococcus neoformans var. neoformans serotype D): CNL05250, ATP-dependent (S)-NAD(P)H-hydrate dehydratase (Q5K8L4)
- Danio rerio (Zebrafish) (Brachydanio rerio): naxd, ATP-dependent (S)-NAD(P)H-hydrate dehydratase (F1Q575; by similarity)
- Dictyostelium discoideum (Social amoeba): DDB_G0290799, ATP-dependent (S)-NAD(P)H-hydrate dehydratase (Q54FJ9)
- Drosophila melanogaster (Fruit fly): Naxd, ATP-dependent (S)-NAD(P)H-hydrate dehydratase (Q9VVW8)
- Drosophila pseudoobscura pseudoobscura (Fruit fly): GA25285, ATP-dependent (S)-NAD(P)H-hydrate dehydratase (B5DHB2)
- Entamoeba histolytica (strain ATCC 30459 / HM-1:IMSS / ABRM): EHI_194450, ATP-dependent (S)-NAD(P)H-hydrate dehydratase (C4LZV8)
- Fusarium vanettenii (strain ATCC MYA-4622 / CBS 123669 / FGSC 9596 / NRRL 45880 / 77-13-4) (Fusarium solani subsp. pisi): NECHADRAFT_98759, ATP-dependent (S)-NAD(P)H-hydrate dehydratase (C7YKN8)
- Heterostelium pallidum (strain ATCC 26659 / Pp 5 / PN500) (Cellular slime mold) (Polysphondylium pallidum): PPL_12517, ATP-dependent (S)-NAD(P)H-hydrate dehydratase (D3BMU4)
- Ixodes scapularis (Black-legged tick) (Deer tick): ISCW003308, ATP-dependent (S)-NAD(P)H-hydrate dehydratase (B7PBI5)
- Macaca mulatta (Rhesus macaque): NAXD, ATP-dependent (S)-NAD(P)H-hydrate dehydratase (F7E727; by similarity)
- Mycosarcoma maydis (Corn smut fungus) (Ustilago maydis): UMAG_05844, ATP-dependent (S)-NAD(P)H-hydrate dehydratase (Q4P219)
- Nematostella vectensis (Starlet sea anemone): v1g162096, ATP-dependent (S)-NAD(P)H-hydrate dehydratase (A7RRZ8)
- Neurospora crassa (strain ATCC 24698 / 74-OR23-1A / CBS 708.71 / DSM 1257 / FGSC 987): NCU02513, ATP-dependent (S)-NAD(P)H-hydrate dehydratase (Q7SHU9)
- Parastagonospora nodorum (strain SN15 / ATCC MYA-4574 / FGSC 10173) (Glume blotch fungus) (Phaeosphaeria nodorum): SNOG_04206, ATP-dependent (S)-NAD(P)H-hydrate dehydratase (Q0UVK8)
- Pediculus humanus subsp. corporis (Body louse): PHUM417680, ATP-dependent (S)-NAD(P)H-hydrate dehydratase (E0VSF4)
- Phaeodactylum tricornutum (strain CCAP 1055/1): PHATRDRAFT_19831, ATP-dependent (S)-NAD(P)H-hydrate dehydratase (B7FXE8)
- Physcomitrium patens (Spreading-leaved earth moss) (Physcomitrella patens): PHYPADRAFT_121160, ATP-dependent (S)-NAD(P)H-hydrate dehydratase (A9RY03)
- Pongo abelii (Sumatran orangutan) (Pongo pygmaeus abelii): NAXD, ATP-dependent (S)-NAD(P)H-hydrate dehydratase (Q5R824; by similarity)
- Puccinia graminis f. sp. tritici (strain CRL 75-36-700-3 / race SCCL) (Black stem rust fungus): PGTG_19074, ATP-dependent (S)-NAD(P)H-hydrate dehydratase 2 (E3L9T1); PGTG_19583, ATP-dependent (S)-NAD(P)H-hydrate dehydratase 1 (E3LAQ9)
- Rattus norvegicus (Rat): Naxd, ATP-dependent (S)-NAD(P)H-hydrate dehydratase (D4AAT7; by similarity)
- Saccharomyces cerevisiae (strain ATCC 204508 / S288c) (Baker's yeast): NNR2, ATP-dependent (S)-NAD(P)H-hydrate dehydratase (P36059)
- Schizosaccharomyces pombe (strain 972 / ATCC 24843) (Fission yeast): SPCC61.03, ATP-dependent (S)-NAD(P)H-hydrate dehydratase (O94347)
- Sorghum bicolor (Sorghum) (Sorghum vulgare): Sb05g010020, ATP-dependent (S)-NAD(P)H-hydrate dehydratase (C5Y210)
- Vitis vinifera (Grape): VIT_05s0020g02800, ATP-dependent (S)-NAD(P)H-hydrate dehydratase (F6HDM2)

Literature: PMID:21994945, PMID:3061454
